Organism: Homo sapiens

Regulation collected from pathway and interaction resources:
- STAT1 (Signal transducer and activator of transcription 1-alpha/beta) induces transcription of [this gene product] [DoRothEA-A, ENCODE-proximal, ORegAnno, PAZAR, DoRothEA confidence A; PMID 19122651, 22951020]
- AR (Androgen receptor) regulates transcription of [this gene product] [HTRIdb; PMID 20610535]
- XBP1 (X-box-binding protein 1) induces transcription of [this gene product] [TRRUST, DoRothEA confidence D; PMID 15579471]
- Binding partners, no direction known: RPS3A [HPRD, SPIKE; PMID 16169070]

Intercellular roles and location: intracellular

Target: EDEM2
Identifier: Q9BV94
Protein name: ER degradation-enhancing alpha-mannosidase-like protein 2